# Cd300a (CD300A molecule)

Organism: Mus musculus
Source: PhosphoSitePlus regulatory sites

Modified sites with a known effect (2):
- Y262 phosphorylation: SQVEVVEySTLALPQ | domain SIT | function: molecular association, regulation | protein binding: SHIP (induced); SHP-2 (induced); SHP-1 (induced) | PMID 15569773
- Y274 phosphorylation: LPQEELHySSVAFNS | domain SIT | function: molecular association, regulation | protein binding: SHIP (induced); SHP-2 (induced); SHP-1 (induced) | PMID 15569773

Protein type: Immunoglobulin superfamily; Membrane protein, integral
UniProt: Q6SJQ0
